# MLH1-MLH3 endonuclease complex
Organism: Saccharomyces cerevisiae S288C
Complex Portal accession: CPX-1668
Also called: MutLbeta

Mn2+-dependent endonuclease which nicks a DNA strand containing a pre-existing nick, presumably to provide an entry site for a mispair excision reaction. Required for DNA mismatch repair (MMR), correcting base-base mismatches and insertion-deletion loops resulting from DNA replication, DNA damage or from recombination events between non-identical sequences during meiosis. ATP binding induces a conformational change in the MSH2-MSH6 (CPX-1037) and MSH2-MSH3 (CPX-1036) complexes which converts these to a clamp form that slides along the DNA and leads to recruitment of MutLalpha (CPX-1666), MutLbeta (CPX-1667) and MLH1-MLH3. Appears to substitute in a minor way MutLalpha, for maintaining the genetic stability of simple sequence repeats, by suppressing recombination between slightly divergent or homeologous DNA sequences, and in the repair of heteroduplex sites present in meiotic recombination intermediates.

Gene Ontology: meiotic mismatch repair (GO:0000710); endonuclease activity (GO:0004519); nucleus (GO:0005634); mismatched DNA binding (GO:0030983); MutLgamma complex (GO:0097587); ATPase activity (GO:0016887); ATP binding (GO:0005524)

Components:
- MLH1 (DNA mismatch repair protein MLH1, UniProt P38920)
- MLH3 (DNA mismatch repair protein MLH3, UniProt Q12083)

Evidence: physical interaction evidence used in manual assertion (ECO:0000353); intact:EBI-969919
References: PMID 23316435